Regulon: Lysine regulon
Organism: Staphylococcus capitis SK14
Source: RegPrecise 3
Regulator type: RNA regulatory element
Size: 9 genes in 2 operons
Method: comparative genomics reconstruction; positions are relative to the first gene's start codon
Biological process: Lysine biosynthesis
Effector: Lysine
Regulator family: RF00168
Regulog: Lysine - Staphylococcaceae

Regulated operons:
- lysP. Element: TTAGAGTTAGAGGTT... at -395 (score 113.2). Genes: lysP (STACA0001_2345): Lysine-specific permease.
- lysC-asd-dapA-dapB-dapD-dapL-dapX-lysA. Element: GATTTTGATGAGGAG... at -261 (score 92.6). Genes: lysC (STACA0001_1639): Aspartokinase (EC 2.7.2.4); asd (STACA0001_1640): Aspartate-semialdehyde dehydrogenase (EC 1.2.1.11); dapA (STACA0001_1641): Dihydrodipicolinate synthase (EC 4.2.1.52); dapB (STACA0001_1642): Dihydrodipicolinate reductase (EC 1.3.1.26); dapD (STACA0001_1643): 2,3,4,5-tetrahydropyridine-2,6-dicarboxylate N-acetyltransferase (EC 2.3.1.89); dapL (STACA0001_1644): N-acetyl-L,L-diaminopimelate deacetylase (EC 3.5.1.47); dapX (STACA0001_1645): Diaminopimelate epimerase alternative form predicted for S.aureus (EC 5.1.1.7); lysA (STACA0001_1646): Diaminopimelate decarboxylase (EC 4.1.1.20).
